Type: synthetic organic

Targets:
cathepsin B [CTSB] (inhibitor, inhibition; pIC50 6.4; human; PMID 40415551)
cathepsin L [CTSL] (inhibitor, inhibition; pIC50 7.5; human; PMID 40415551)
CoV 3C-like (main) protease (inhibitor, inhibition; pIC50 8.6; sars-cov-2; PMID 40415551)

Ligand: compound 1 [PMID: 40415551]